A drug

Properties:
- Formula: C16H16ClN3O4
- Exact mass: 349.0829
- Mol weight: 349.77

Efficacy:
- Antibacterial, Cell wall biosynthesis inhibitor

Targets:
- penicillin binding protein

Pathways of the targets:
- Peptidoglycan biosynthesis (ko00550)

Interactions:
- Drug interaction

Class:
- Antibacterial
- DG01710  beta-Lactam antibiotic
- DG01714  Cephalosporin skeleton group
- DG01711  Carbacephem
- DG01775  Second-generation cephalosporin

The drug described above: Loracarbef (INN)
KEGG drug D08143
Also called: Lorbef (TN)

Classification:
- Anatomical Therapeutic Chemical (ATC) classification > J ANTIINFECTIVES FOR SYSTEMIC USE > J01 ANTIBACTERIALS FOR SYSTEMIC USE > J01D OTHER BETA-LACTAM ANTIBACTERIALS > J01DC Second-generation cephalosporins > J01DC08 Loracarbef
- Drug groups > Antibacterial > DG01710  beta-Lactam antibiotic > DG01714  Cephalosporin skeleton group > DG01711  Carbacephem > DG00564  Loracarbef
- Drug groups > Antibacterial > DG01775  Second-generation cephalosporin > DG00564  Loracarbef
- Antimicrobials > Antibacterials > Cell wall biosynthesis inhibitor, beta-lactam > Second-generation cephalosporin

Comment:
- ATC code: J01DC08
- Chemical structure group: DG00564

Cross-references:
- CAS: 76470-66-1
- PubChem: 96024833
- LigandBox: D08143
- NIKKAJI: J362.169C
